Automatic matches of the figure's words to Homo sapiens gene names (unchecked): IFNAR2, STAT2, IRF9, TYK2, ISG15, OASL, ISG20
Automatic matches of the figure's words to Mus musculus gene names (unchecked): Ifnar2, Stat2, Irf9, Tyk2, Isg15, Isg20

Caption: PRV infection inhibits IFN signaling pathway. The secreted IFN-I binds to IFNAR1 and/or IFNAR2 on the cell surface and initiates the transcription of hundreds of antiviral factors ISGs through the JAK-STAT signal pathway. PRV-encoded multiple proteins can target various steps involved in this process.
Paper: A Tug of War: Pseudorabies Virus and Host Antiviral Innate Immunity. Guangqiang Ye, et al. Viruses. 2022 Mar;14(3):547. PMC8949863, F3
Pathway figure: Tug of War: Pseudorabies Virus and Host Antiviral Innate Immunity
